MNXR187842: reaction in the MetaNetX namespace

Reaction: 4 H(+) + spirilloxanthin + 4 Reduced-ferredoxins + 2 O2 = 2-oxospirilloxanthin + 4 Oxidized-ferredoxins + 3 H2O
Mass and charge balanced.
Compounds:
- H(+) (MNXM1; mnx:PROTON), H, charge 1, SMILES [H+]
- spirilloxanthin (MNXM5931; chebi:35328), C42H60O2, charge 0, SMILES COC(C)(C)C/C=C/C(C)=C/C=C/C(C)=C/C=C/C(C)=C/C=C/C=C(C)/C=C/C=C(C)/C=C/C=C(C)/C=C/CC(C)(C)OC
- Reduced-ferredoxins (MNXM681091; seedM:cpd28082), Fe2S2*8, charge 5, SMILES [*][*][Fe+2]1([*][*])S[Fe+3]([*][*])([*][*])S1
- O2 (MNXM735438; chebi:15379), O2, charge 0, SMILES O=O
- 2-oxospirilloxanthin (MNXM5487; chebi:64792), C42H58O3, charge 0, SMILES COC(C)(C)C/C=C/C(C)=C/C=C/C(C)=C/C=C/C(C)=C/C=C/C=C(C)/C=C/C=C(C)/C=C/C=C(C)/C=C/C(=O)C(C)(C)OC
- Oxidized-ferredoxins (MNXM588581; seedM:cpd27757), Fe2S2*8, charge 6, SMILES [*][*][Fe+3]1([*][*])S[Fe+3]([*][*])([*][*])S1
- H2O (WATER; mnx:WATER), H2O, charge 0, SMILES [H]O[H]

The same reaction in each source database:
- ModelSEED rxn48165: 2 O2 + 4 H+ + Spirilloxanthin + 4 Reduced-ferredoxins = 3 H2O + 2-Ketospirilloxanthin + 4 Oxidized-ferredoxins
